Pathway figure: The Wnt/Beta-catenin signaling pathway and the oncology-indication drug candidates discussed in the paper
Paper: Development of anticancer agents targeting the Wnt/β-catenin signaling. Xiangqian Zhang, et al. Am J Cancer Res. 2015;5(8):2344-2360. PMC4568771, Figure 1
Possible Homo sapiens genes, matched automatically to the figure's text: LRP6, LRP5, APC, BCL9

Caption: Schematic representation of the Wnt/β-catenin signaling pathway and the oncology-indication drug candidates discussed in the paper. The molecular targets of both biological agents and small molecule drug candidates are shown.
